Organism: Homo sapiens

Regulation collected from pathway and interaction resources:
1. ADRM1+PSMA1+PSMA2+PSMA3+PSMA4+PSMA5+PSMA6+PSMA7+PSMB1+PSMB2+PSMB3+PSMB4+PSMB5+PSMB6+PSMB7+PSMC1+PSMC2+PSMC3+PSMC4+PSMC5+PSMC6+PSMD1+PSMD11+PSMD12+PSMD13+PSMD14+PSMD2+PSMD3+PSMD4+PSMD6+PSMD7+PSMD8+SEM1 complex inhibits [this complex] [SIGNOR; PMID 15571818]

Target: EBNA1+UBA52
Identifier: complex of P03211_P62987